A KEGG ortholog group

Pathways:
- Ribosome (map03010)

Functional classification:
- KEGG Orthology (KO) > Brite Hierarchies > Protein families: genetic information processing > Ribosome
- Ribosome > Ribosomal proteins > Mitochondria/ Chloroplast > Large subunit
- Ribosomal proteins [br01610.html] > Ribosomal proteins in prokaryotes and eukaryotes

Name of this ortholog: large subunit ribosomal protein L41
KEGG ortholog K17422
Symbol: MRPL41

Genes in model organisms:
- Homo sapiens (human): MRPL41
- Mus musculus (house mouse): Mrpl41
- Drosophila melanogaster (fruit fly): mRpL41
- Caenorhabditis elegans (nematode): mrpl-41
- Saccharomyces cerevisiae (budding yeast): MRPL27
- Arabidopsis thaliana (thale cress): AT5G39800, AT5G40080
- Rattus norvegicus (rat): Mrpl41, Mrpl41l1
- Danio rerio (zebrafish): mrpl41
- Schizosaccharomyces pombe (fission yeast): mrpl27
- Oryza sativa japonica (Japanese rice): 4329997

Cross-references:
- GO: 0005762

References:
- Koc EC et al. The large subunit of the mammalian mitochondrial ribosome. Analysis of the complement of ribosomal proteins present. J Biol Chem 276:43958-69 (2001) doi:10.1074/jbc.M106510200
- Yoo YA et al. Mitochondrial ribosomal protein L41 suppresses cell growth in association with p53 and p27Kip1. Mol Cell Biol 25:6603-16 (2005) doi:10.1128/MCB.25.15.6603-6616.2005
